Organism: Burkholderia orbicola (strain MC0-3)

Sub-pathway: N-acetyl-alpha-D-glucosamine 1-phosphate from alpha-D-glucosamine 6-phosphate (route II)
Step 2 of 2: Bifunctional protein GlmU, gene glmU (Bcenmc03_3001), UniProt B1JZU8, EC 2.7.7.23, 2.3.1.157
  alpha-D-glucosamine 1-phosphate + acetyl-CoA = N-acetyl-alpha-D-glucosamine 1-phosphate + CoA + H(+) [RHEA:13725]
  N-acetyl-alpha-D-glucosamine 1-phosphate + UTP + H(+) = UDP-N-acetyl-alpha-D-glucosamine + diphosphate [RHEA:13509]
  Cofactors: Mg(2+)
  Location: Cytoplasm
  Function: Catalyzes the last two sequential reactions in the de novo biosynthetic pathway for UDP-N-acetylglucosamine (UDP-GlcNAc). The C-terminal domain catalyzes the transfer of acetyl group from acetyl coenzyme A to glucosamine-1-phosphate (GlcN-1-P) to produce N-acetylglucosamine-1-phosphate (GlcNAc-1-P), which is converted into UDP-GlcNAc by the transfer of uridine 5-monophosphate (from uridine 5-triphosphate), a reaction catalyzed by the N-terminal domain.
  Evidence for the pathway: by sequence model

Sub-pathway: UDP-N-acetyl-alpha-D-glucosamine from N-acetyl-alpha-D-glucosamine 1-phosphate
Step 1 of 1: Bifunctional protein GlmU, gene glmU (Bcenmc03_3001), UniProt B1JZU8, EC 2.7.7.23, 2.3.1.157
  alpha-D-glucosamine 1-phosphate + acetyl-CoA = N-acetyl-alpha-D-glucosamine 1-phosphate + CoA + H(+) [RHEA:13725]
  N-acetyl-alpha-D-glucosamine 1-phosphate + UTP + H(+) = UDP-N-acetyl-alpha-D-glucosamine + diphosphate [RHEA:13509]
  Cofactors: Mg(2+)
  Location: Cytoplasm
  Function: Catalyzes the last two sequential reactions in the de novo biosynthetic pathway for UDP-N-acetylglucosamine (UDP-GlcNAc). The C-terminal domain catalyzes the transfer of acetyl group from acetyl coenzyme A to glucosamine-1-phosphate (GlcN-1-P) to produce N-acetylglucosamine-1-phosphate (GlcNAc-1-P), which is converted into UDP-GlcNAc by the transfer of uridine 5-monophosphate (from uridine 5-triphosphate), a reaction catalyzed by the N-terminal domain.
  Evidence for the pathway: by sequence model

Pathway: UDP-N-acetyl-alpha-D-glucosamine biosynthesis (nucleotide-sugar biosynthesis) in Burkholderia orbicola (strain MC0-3).
